MNXR181566: alcohol dehydrogenase [NAD(P)+]

Reaction: H(+) (MNXM1) + abieta-7,13-dien-18-al (MNXM490943) + NADPH (MNXM738702) = NADP(+) (MNXM5) + Palustradienol (MNXM7621)
Mass and charge balanced.
Compounds:
- H(+) (MNXM1; mnx:PROTON), H, charge 1, SMILES [H+]
- abieta-7,13-dien-18-al (MNXM490943; chebi:29509), C20H30O, charge 0, SMILES CC(C)C1=CC2=CC[C@@H]3[C@](C)(CCC[C@@]3(C)C=O)[C@H]2CC1
- NADPH (MNXM738702; chebi:57783), C21H26N7O17P3, charge -4, SMILES NC(=O)C1=CN([C@@H]2O[C@H](COP(=O)([O-])OP(=O)([O-])OC[C@H]3O[C@@H](N4C=NC5=C4N=CN=C5N)[C@H](OP(=O)([O-])[O-])[C@@H]3O)[C@@H](O)[C@H]2O)C=CC1
- NADP(+) (MNXM5; chebi:58349), C21H25N7O17P3, charge -3, SMILES NC(=O)C1=CC=C[N+]([C@@H]2O[C@H](COP(=O)([O-])OP(=O)([O-])OC[C@H]3O[C@@H](N4C=NC5=C4N=CN=C5N)[C@H](OP(=O)([O-])[O-])[C@@H]3O)[C@@H](O)[C@H]2O)=C1
- Palustradienol (MNXM7621; chebi:81594), C20H32O, charge 0, SMILES CC(C)C1=CC2=C(CC1)[C@@]1(C)CCC[C@@](C)(CO)[C@@H]1CC2
EC numbers: 1.1.1.71 (alcohol dehydrogenase [NAD(P)(+)])

The same reaction in each source database:
- ModelSEED rxn36240 (alcohol dehydrogenase [NAD(P)+]; ALCOHOL-DEHYDROGENASE-NADP+-RXN.c.metaexp.CPD-8693_CPD-8714_NADP_NADPH; alcohol dehydrogenase [NAD(P)]; alcohol:NAD(P)+ oxidoreductase; aldehyde reductase (NADPH/NADH); retinal reductase): NADP + Palustradienol = NADPH + H+ + Abietal
